SynGO synapse annotation of Numb
GO-CAM causal activity model. Organism: Rattus norvegicus.
Rationale: Fig.1: "Localization of Numb in dendritic spines" - " At high magnification, Numb were stained at puncta along with dendrites of layer V pyramidal neurons in the cerebral cortex and of the pyramidal neurons in the CA1 region of hippocampus (Figure 1D). These Numb puncta were largely overlapped with the postsynaptic marker PSD95, but not with the presynaptic marker synaptophysin. - "Although small puncta were distributed throughout the cell body, axon, and dendrites, large puncta were specifically localized at the dendritic spines (Figure 1G). The presence of Numb at postsynaptic sites was confirmed by its colocalization with F-actin, which accumulates in spines, and its overlap localization with PSD-95, a major component of the PSD, but appeared not with synaptophysin (see Figure 4B). Further complementary biochemical studies confirmed that a proportion of endogenous Numb is localized at the postsynapse. We isolated SPM from rat cerebral cortices and subsequently prepared PSD fractions. Numb concentrated in SPM fractions with PSD-95 and NMDA-type glutamate receptor NR2B (see Figure 6A). Approximately 50% of Numb evidently existed in the insoluble PSD pellets even after two rounds of 0.5% Triton extraction. Further extraction of Triton-insoluble complexes with 3% N-lauroyl sarcosine solubilized ~30% of the Numb present, leaving 70% in the PSD core. As expected, PSD-95 is concentrated in all insoluble, detergent-extracted PSD pellets, whereas synaptophysin is totally solubilized upon treatment of SPM with Triton." Fig.6: "Numb associates with EphB2 and NMDA receptors at dendritic spines" - "Both NMDA-type glutamate receptors NR1 and NR2B were efficiently precipitated with GST-Numb-full, GST-Numb-PTB, GST-Numb-PRR, and GST-intersectin-SH3 even in the presence of ionic detergents (Figure 6B)." - "Interestingly, GST-Numb fragments did not precipitate PSD95 in the presence of NMDA receptors, whereas GST-intersectin-SH3 did. To examine the physiological association of Numb with these receptors, we prepared isolated SPM lysate, which was solubilized with ionic-detergent, and precipitated Numb-interacting receptors by anti-Numb antibody. Numb immunoprecipitated NR1, NR2B, and EphB2 from the solubilized SPM fraction (Figure 6C). ". Experimental description: - "Immunohistochemistry: Anesthetized adult rats were perfused i..." - "the culture of hippocampal neurons prepared from E18 rat embryos ..." - "The cDNA encoding human Numb was obtained as described previously"

Annotated activities:
1. activity of Numb [PMID 16394100]
   occurs in: postsynaptic density (part of glutamatergic synapse (part of hippocampal formation)) [PMID 16394100]

Gene products: Numb